Kees2018 - Genome-scale constraint-based model of the mucin-degrader Akkermansia muciniphila

This model is described in the article:

van der Ark KCH, Aalvink S, Suarez-Diez M, Schaap PJ, de Vos WM, Belzer C.
Microb Biotechnol 2018 Jan; :

Abstract:

The abundance of the human intestinal symbiont Akkermansia muciniphila has found to be inversely correlated with several diseases, including metabolic syndrome and obesity. A. muciniphila is known to use mucin as sole carbon and nitrogen source. To study the physiology and the potential for therapeutic applications of this bacterium, we designed a defined minimal medium. The composition of the medium was based on the genome-scale metabolic model of A. muciniphila and the composition of mucin. Our results indicate that A. muciniphila does not code for GlmS, the enzyme that mediates the conversion of fructose-6-phosphate (Fru6P) to glucosamine-6-phosphate (GlcN6P), which is essential in peptidoglycan formation. The only annotated enzyme that could mediate this conversion is Amuc-NagB on locus Amuc_1822. We found that Amuc-NagB was unable to form GlcN6P from Fru6P at physiological conditions, while it efficiently catalyzed the reverse reaction. To overcome this inability, N-acetylglucosamine needs to be present in the medium for A. muciniphila growth. With these findings, the genome-scale metabolic model was updated and used to accurately predict growth of A. muciniphila on synthetic media. The finding that A. muciniphila has a necessity for GlcNAc, which is present in mucin further prompts the adaptation to its mucosal niche.

This model is hosted on BioModels Database and identified by: MODEL1710040000.

To cite BioModels Database, please use: Chelliah V et al. BioModels: ten-year anniversary. Nucl. Acids Res. 2015, 43(Database issue):D542-8.

To the extent possible under law, all copyright and related or neighbouring rights to this encoded model have been dedicated to the public domain worldwide. Please refer to CC0 Public Domain Dedication for more information.
Publication: Model-driven design of a minimal medium for Akkermansia muciniphila confirms mucus adaptation. | Kees C H van der Ark, Steven Aalvink, Maria Suarez-Diez, Peter J Schaap, Willem M de Vos, Clara Belzer | Microbial biotechnology , 5/ 2018 , Volume 11 , Issue 3 , pages: 476-485 , PubMed ID: 29377524

Format: SBML (L3V1)

Annotations: is (1 statement); BioModels Database MODEL1710040000; hasProperty (1 statement); Mathematical Modelling Ontology Constraint-based model

This describes Kees2018 - Genome-scale constraint-based model of the mucin-degrader Akkermansia muciniphila (BioModels MODEL1710040000).